MNXR146125: fatty-acyl-ACP hydrolase

Reaction: ACP (MNXM740696) + Phenolic phthiocerol precursor (MNXM7640) = Phenolic phthiocerol precursor bound ACP (MNXM7641) + H2O (WATER)
Not balanced or not checked.

The same reaction in each source database:
- ModelSEED rxn10692 (fatty-acyl-ACP hydrolase; PREPPACPH): H2O + phenolic phthiocerol precursor bound ACP = ACP + phenolic phthiocerol precursor
